A compound

Properties
- Formula: C10H16O
- Exact mass: 152.1201
- Mol weight: 152.23

Reactions
- (1R,4S)-Iso-dihydrocarvone <=> this compound (R06381)
- (1S,2S,4S)-Dihydrocarveol + NAD+ <=> this compound + NADH + H+ (R06383, EC 1.1.1.296)
- (1S,2R,4S)-Neo-dihydrocarveol + NAD+ <=> this compound + NADH + H+ (R06385, EC 1.1.1.296)
- this compound + NADPH + Oxygen + H+ <=> (3S,6S)-6-Isopropenyl-3-methyl-2-oxo-oxepanone + NADP+ + H2O (R06389, EC 1.14.13.105)

Pathways
- Limonene and pinene degradation (map00903)

Classification
- Lipids > PR  Prenol lipids > PR01 Isoprenoids > PR0102 C10 isoprenoids (monoterpenes) > PR010209 Menthane monoterpenoids

The compound described above: (1S,4S)-Dihydrocarvone
KEGG compound C11415

Cross-references
- PubChem: 13589
- LIPIDMAPS: LMPR0102090039
- NIKKAJI: J138.969F
